1,5-Anhydro-D-fructose (Fungal) degradation pathway (EAWAG Biocatalysis/Biodegradation Database)

1,5-Anhydro-D-fructose is a breakdown product of starch and glycogen catabolism in bacteria and fungi. Its metabolism in bacteria is shown in the Starch Oligomer Pathway. In white rot fungus and morels, the bifunctional enzyme aldos-2-ulose dehydratase catalyzes the transformation of 1,5-anhydro-D-fructose to ascopyrone M and then to microthecin (Yu et al., 2004). In Peziza echinospora, the 1,5-anhydro-D-fructose intermediate is converted to ascopyrone M and then to 5-epipentenomycin. Ascopyrone M, ascopyrone P, and ascopyrone T are keto-enol tautomers. Ascopyrone T can be nonenzymatically dihydrated to ascopyrone T1 or enzymatically reduced to 2(S)-dihydroascopyrone T (Deffieux G, Vercauteren J, Baute M-A, Neveu A, Baute R, Phytochemistry, 36: 849-852, 1994).
1,5-Anhydro-D-fructose  <----------- from the Starch Oligomer pathway
Organisms known to start this pathway: Anthracobia melaloma; Aspergillus niger; Morchella costata; Morchella vulgaris; Peziza ostracoderma.

Reactions in order from the starting compound:
1. aldos-2-ulose dehydratase (EC 4.2.1.110): 1,5-Anhydro-D-fructose (OC[C@H]1OCC(=O)[C@@H](O)[C@@H]1O) => Ascopyrone M (OC[C@H]1OCC(=O)C(O)=C1) + H2O; reference: Yu S. Biochim Biophys Acta (2005) 1723(1-3): 63-73.
2. 1,5-anhydro-1,5-D-fructose dehydratase (EC 4.2.1.111): 1,5-Anhydro-D-fructose (OC[C@H]1OCC(=O)[C@@H](O)[C@@H]1O) => Ascopyrone M (OC[C@H]1OCC(=O)C(O)=C1) + H2O; reference: Baute, M. A., Deffieux, G., Baute, R., Badoc, A., Vercauteren, J., Leger, J. M., and Neveu, A. (1991) Fungal enzymic activity degrading 1,4-alpha-D-glucans to echinosporin (5-Epipentenomycin I). Phytochemistry 30, 1419-1423.
3. aldos-2-ulose dehydratase (EC 4.2.1.110): Ascopyrone M (OC[C@H]1OCC(=O)C(O)=C1) => Microthecin (OCC1(O)OCC=CC1=O); reference: Yu S. Biochim Biophys Acta (2005) 1723(1-3): 63-73.
4. ascopyrone P tautomerase (EC 5.3.3.15): Ascopyrone M (OC[C@H]1OCC(=O)C(O)=C1) => Ascopyrone P (OC[C@@H]1CC(=O)C(O)=CO1); rule bt0044: Enol to Keto; reference: Yu S, Refdahl C, Lundt I. Biochim Biophys Acta (2004) 1672(2): 120-9.
5. 1,5-anhydro-1,5-D-fructose dehydratase (EC 4.2.1.111): Ascopyrone M (OC[C@H]1OCC(=O)C(O)=C1) => 5-Epipentenomycin I (OC[C@@]1(O)[C@@H](O)C=CC1=O); reference: Baute, M. A., Deffieux, G., Baute, R., Badoc, A., Vercauteren, J., Leger, J. M., and Neveu, A. (1991) Fungal enzymic activity degrading 1,4-alpha-D-glucans to echinosporin (5-Epipentenomycin I). Phytochemistry 30, 1419-1423.
6. no enzyme named: Ascopyrone P (OC[C@@H]1CC(=O)C(O)=CO1) => Ascopyrone T (OC[C@@H]1CC(=O)C(=O)CO1); rule bt0044: Enol to Keto; reference: Yu S. IUBMB Life (2008) 60(12): 798-809.
7. ascopyrone T reductase (EC 1.1.-.-): Ascopyrone T (OC[C@@H]1CC(=O)C(=O)CO1) + 2e- + 2H+ => 2(S)-Dihydroascopyrone T (OC[C@@H]1CC(=O)[C@@H](O)CO1); reference: Baute, M. A., Deffieux, G., Vercauteren, J., Baute, R., & Badoc, A. (1993) Enzymic activity degrading 1,4-a-glucans to ascopyrones P and T in Pezizales and Tuberales. Phytochemistry 33, 41?45.
8. no enzyme named: Ascopyrone T (OC[C@@H]1CC(=O)C(=O)CO1) + 2H2O => Ascopyrone T1 (OC[C@@H]1CC(O)(O)C(O)(O)CO1); reference: Yu S. IUBMB Life (2008) 60(12): 798-809.

Text map:
      Aspergillus niger
      Morchella costata
     Morchella vulgaris
     Peziza ostracoderma
     Anthracobia melaloma
              |
              | 1,5-anhydro-D-
              | fructose dehydratase
              |       or
              | aldos-2-ulose
              | dehydratase
              |
              |          aldos-2-ulose
              v           dehydratase
         Ascopyrone M -------------------> Microthecin
              |    |
              |    |    1,5-anhydro-D-
 ascopyrone P |    | fructose dehydratase
  tautomerase |    +---------------------> 5-Epipentenomycin I
              |
              |
              v
         Ascopyrone P
              |
              |
            A |
(spontaneous) |
              |
              v           B (abiotic)
         Ascopyrone T -------------------> Ascopyrone T1
              |
              |
 ascopyrone T |
    reductase |
              |
              |
              v
         2(S)-Dihydro-
         ascopyrone T